Organism: Vibrio parahaemolyticus serotype O3:K6 (strain RIMD 2210633)

Member: Uronate isomerase, gene uxaC (VPA1706), UniProt Q87FH3, EC 5.3.1.12
  D-glucuronate = D-fructuronate [RHEA:13049]
  aldehydo-D-galacturonate = keto-D-tagaturonate [RHEA:27702]
  Evidence for the pathway: by sequence model
Member: Mannonate dehydratase, gene uxuA (VPA1700), UniProt Q87FH9, EC 4.2.1.8
  D-mannonate = 2-dehydro-3-deoxy-D-gluconate + H2O [RHEA:20097]
  Cofactors: Fe(2+), Mn(2+)
  Evidence for the pathway: by sequence model

Pathway: pentose and glucuronate interconversion (carbohydrate metabolism) in Vibrio parahaemolyticus serotype O3:K6 (strain RIMD 2210633).
